Pathway figure: Dual-lock for G1-phase arrest in unfertilized mature starfish eggs
Paper: MPF-based meiotic cell cycle control: Half a century of lessons from starfish oocytes. Takeo KISHIMOTO. Proc Jpn Acad Ser B Phys Biol Sci. 2018 Apr 11;94(4):180-203. PMC5968197, F6
Text mining of the figure suggests these Homo sapiens genes: MOS, CDC45, CDK1

Caption: Dual-lock for G1-phase arrest in unfertilized mature starfish eggs. Unless fertilized, mature starfish eggs arrest at G1-phase after the completion of meiosis II. This arrest is accomplished through two separate pathways that function downstream of Mos–MAPK signaling. One is a Rsk-mediated pathway that prevents entry into S-phase by inhibiting Cdc45 loading onto the DNA replication machinery. The initiation of DNA replication is thus blocked by Rsk at the pre-replicative complex (pre-RC) stage, prior to the subsequent pre-initiation complex (pre-IC) stage just before the actual start of DNA replication. The other is an Rsk-unmediated pathway that prevents entry into the first mitotic M-phase by inhibiting new protein synthesis of cyclin A and cyclin B. Due to the absence of a DNA replication checkpoint, this dual-lock mechanism is required for G1 arrest. Upon fertilization, Mos degradation releases the dual-lock, resulting in the start of the embryonic mitotic cycle. MCM, MCM complex.
